MAGEB17 (Homo sapiens): relations recorded in Comparative Toxicogenomics Database

MAGEB17 is affected by N(alpha)-methyl-L-tryptophan [PMID 31054353]; aristolochic acid A [PMID 33212167]; bisphenol F [PMID 33476716]; sodium arsenite [PMID 29301061].